MNXR105814: Y+LAT2 Utilized transport

Reaction: Na(+) [side 1] + L-isoleucine [side 1] + L-tryptophan [side 2] = Na(+) [side 2] + L-isoleucine [side 2] + L-tryptophan [side 1]
Mass and charge balanced. Transport between compartments.
Compounds:
- Na(+) (MNXM27; chebi:29101), Na, charge 1, SMILES [Na+]
- L-isoleucine (MNXM728337; chebi:58045), C6H13NO2, charge 0, SMILES CC[C@H](C)[C@H]([NH3+])C(=O)[O-]
- L-tryptophan (MNXM741553; chebi:57912), C11H12N2O2, charge 0, SMILES [NH3+][C@@H](CC1=CNC2=C1C=CC=C2)C(=O)[O-]

The same reaction in each source database:
- BiGG r1902 (Y+LAT2 Utilized transport): L-Isoleucine [cytosol] + Sodium [cytosol] + L-Tryptophan [extracellular] = L-Tryptophan [cytosol] + L-Isoleucine [extracellular] + Sodium [extracellular]
- VMH r1902: Sodium [extracellular] + L-isoleucine [extracellular] + L-tryptophan [cytosol] => Sodium [cytosol] + L-isoleucine [cytosol] + L-tryptophan [extracellular]
